# NLGN4Y
Organism: Homo sapiens
Protein name: Neuroligin-4, Y-linked

Ligands in cell-cell communication lists:
NRXN3 (Neurexin-3): listed by NeuronChatDB, NicheNet v1, NicheNet v2; Synaptic adhesion molecule
NRXN1 (Neurexin-1): listed by NeuronChatDB; Synaptic adhesion molecule
NRXN2 (Neurexin-2): listed by NeuronChatDB; Synaptic adhesion molecule